Increased Pro-inflammatory mediators leads to N/A, Breast Cancer
Key event relationship 1902, AOP-Wiki
Upstream event: Increased Pro-inflammatory mediators
Downstream event: N/A, Breast Cancer

Part of:
- Increased DNA damage leading to increased risk of breast cancer (AOP 293)
- Increased reactive oxygen and nitrogen species (RONS) leading to increased risk of breast cancer (AOP 294)

Description:
Pro-inflammatory mediators increase the risk of breast cancer.

Weight of evidence:
Biological Plausibility is Moderate. Tissue environment is known to be a major factor in carcinogenesis, and inflammatory processes are implicated in the development and invasiveness of breast and other cancers.
Empirical Evidence is Moderate. Interventions to increase inflammatory factors increase the carcinogenic potential of targeted and non-targeted cells. Inflammation is documented at earlier time points than tumorigenesis or invasion- within minutes or hours compared to days to months for carcinogenesis, consistent with an inflammatory mechanism of tumorigenesis and invasion. Inhibition of cytokines, inflammatory signaling pathways, and downstream effectors of inflammation activity prevent transformation, tumorigenesis, and invasion (including EMT and senescence) following IR or stimulation of inflammatory pathways. However, the key event and the adverse outcome differ in their dose-response to ionizing radiation: inflammation does not increase linearly with dose, while breast cancer and invasion does. Uncertainty arises from differences between the CBA/Ca mouse susceptible to leukemia from IR and the BALB/c mouse susceptible to mammary tumors from IR- the former has a pro-inflammatory response while the latter is apparently a mix of anti- and pro-inflammatory. This is a reminder that both pro- and anti-inflammatory factors may contribute to carcinogenesis- further research will be required to identify the context for each.

Biological plausibility:
Biological Plausibility is Moderate. Tissue environment is known to be a major factor in carcinogenesis, and inflammatory processes are implicated in the development and invasiveness of breast and other cancers. Studies suggest carcinogenic effects of IR extend beyond DNA damage and mutation of directly affected cells (Bouchard, Bouvette et al. 2013; Sridharan, Asaithamby et al. 2015; Barcellos-Hoff and Mao 2016), including indirect effects through exposed stroma of mammary gland (Nguyen, Oketch-Rabah et al. 2011; Nguyen, Fredlund et al. 2013; Illa-Bochaca, Ouyang et al. 2014). Inflammatory reactions offer one possible mechanism. Tumors and tumor cells exhibit features of inflammation, and inflammation is generally understood to promote transformation and tumor progression by supporting multiple hallmarks of cancer including oxidative activity and DNA damage, survival and proliferation, angiogenesis, and invasion and metastasis (Iliopoulos, Hirsch et al. 2009; Hanahan and Weinberg 2011; Esquivel-Velazquez, Ostoa-Saloma et al. 2015).
In photocarcinogenesis, cytokines and inflammatory signaling are implicated in immunosuppression and in promoting DNA damage via RONS (Valejo Coelho, Matos et al. 2016). In addition, inflammation related NF-kB, STAT3, COX2 and prostaglandins are implicated in the development and proliferation of skin cancers (Martens, Seebode et al. 2018).
Multiple cytokines and inflammatory pathways are implicated in mammary tumors and breast cancer. Cytokines TGF-b and IL6 transform primary human mammospheres and pre-malignant mammary epithelial cell lines in vitro and make them tumorigenic in vivo (Sansone, Storci et al. 2007; Iliopoulos, Hirsch et al. 2009; Nguyen, Oketch-Rabah et al. 2011). IL6 is expressed by breast cancer fibroblasts and by fibroblasts from common sites of breast metastasis (breast, lung, and bone). IL6 is required for the growth and tumor promoting effects of fibroblasts from these sites on ER-positive (MCF-7) cancer cells in vitro and in vivo. IL6 can also promote the expression of IL6 in senescent (skin) fibroblasts and pre-malignant ER- breast epithelial cells (MCF10A). (Sasser, Sullivan et al. 2007; Studebaker, Storci et al. 2008). The growth and invasion-promoting effects of IL6 on primary non-cancer and cancer cell line (MCF-7) mammospheres in vitro depends on the activity of transcription factor NOTCH3, which supports the renewal of stem-like cell populations (Sansone, Storci et al. 2007). The inflammation-related transcription factor NF-kB contributes to mammary tumorigenesis and metastasis in PyVt mice (Connelly, Barham et al. 2011), and NF-kB/IL6/STAT3 activation is essential to mammosphere formation and migration in vitro as well as tumorigenesis from Src-activated or IL6 transformed MCF10 cells (Iliopoulos, Hirsch et al. 2009). The NF-kB/IL6/STAT3 signaling pathway generates cancer stem cells in multiple types of breast cancer cells lines and primary cancer cells (Iliopoulos, Hirsch et al. 2009; Iliopoulos, Jaeger et al. 2010; Iliopoulos, Hirsch et al. 2011) and is also implicated in colon and other cancers (Iliopoulos, Jaeger et al. 2010).

Empirical evidence:
Empirical Evidence is Moderate. Interventions to increase inflammatory factors increase the carcinogenic potential of targeted and non-targeted cells. Inflammation is documented at earlier time points than tumorigenesis or invasion- within minutes or hours compared to days to months for carcinogenesis, consistent with an inflammatory mechanism of tumorigenesis and invasion. Inhibition of cytokines, inflammatory signaling pathways, and downstream effectors of inflammation activity prevent transformation, tumorigenesis, and invasion (including EMT and senescence) following IR or stimulation of inflammatory pathways. However, the key event and the adverse outcome differ in their dose-response to ionizing radiation: inflammation does not increase linearly with dose, while breast cancer and invasion does. Uncertainty arises from differences between the CBA/Ca mouse susceptible to leukemia from IR and the BALB/c mouse susceptible to mammary tumors from IR- the former has a pro-inflammatory response while the latter is apparently a mix of anti- and pro-inflammatory. This is a reminder that both pro- and anti-inflammatory factors may contribute to carcinogenesis- further research will be required to identify the context for each.
Interventions to increase inflammatory factors in vitro increase the carcinogenic potential of targeted and non-targeted cells. Stimulating inflammatory pathways with TNF-a, TGF-β, or IL6 increases transformation of pre-malignant embryonic fibroblast and breast epithelial cell lines (MCF10, CDβGeo) cells in vitro (Yan, Wang et al. 2006; Iliopoulos, Hirsch et al. 2009; Iliopoulos, Jaeger et al. 2010; Nguyen, Oketch-Rabah et al. 2011) and TGF-β and IL6 promote tumor formation by transplanted pre-malignant (MCF10A) and cancer cell lines (MCF-7, SRC-transformed MCF10A) (Sasser, Sullivan et al. 2007; Studebaker, Storci et al. 2008; Iliopoulos, Hirsch et al. 2009; Iliopoulos, Jaeger et al. 2010; Iliopoulos, Hirsch et al. 2011; Nguyen, Oketch-Rabah et al. 2011). In addition, TGF-β and IL6 promote senescence in fibroblasts (Studebaker, Storci et al. 2008; Liakou, Mavrogonatou et al. 2016) and TGF-b promotes EMT in epithelial cells (Park, Henshall-Powell et al. 2003; Andarawewa, Costes et al. 2011; Iizuka, Sasatani et al. 2017), and senescent fibroblasts and EMT cells support invasion of non-cancer and cancer cells in vitro (Kim, Kim et al. 2004; Andarawewa, Erickson et al. 2007; Sansone, Storci et al. 2007). Most studies used a single dose, but the effects of IL6 on the growth rate of MCF7 cells and of TGF-β on migration and invasion of MCF10A cells are dose-dependent (Kim, Kim et al. 2004; Sasser, Sullivan et al. 2007).
In animal models of carcinogenesis, inflammation is documented at earlier time points than tumorigenesis or invasion- within minutes or hours compared to days to months for carcinogenesis. This temporal concordance is consistent with an inflammatory mechanism of tumorigenesis and invasion. NF-kB activation increases with time and prior to the appearance of mammary tumors in a mouse model of mammary gland tumors (PyVt) (Connelly, Barham et al. 2011). IR increases both inflammatory signaling and tumorigenesis or invasion. Although only one study (Bouchard, Bouvette et al. 2013) measures both key event and adverse outcome in the same experiment, several studies report that inflammatory signals are enriched in IR-induced mammary gland cancers (Nguyen, Oketch-Rabah et al. 2011; Nguyen, Fredlund et al. 2013; Illa-Bochaca, Ouyang et al. 2014), and polymorphisms in inflammatory genes influence susceptibility to intestinal cancer following IR (Elahi, Suraweera et al. 2009).
Inflammation and carcinogenesis do not have the same dose-response to ionizing radiation: inflammatory signals do not always increase linearly with dose, while carcinogenesis does. To our knowledge no studies examine both early inflammation and tumorigenesis or invasion in response to multiple doses of ionizing radiation, so we instead compare the responses reported separately. TGF-β increases with dose in mammary gland (Ehrhart, Segarini et al. 1997) and IL6 and IL8 increase with IR dose in endothelial cells, but other cytokines (IL1, TNF-a) do not (Meeren, Bertho et al. 1997; Natarajan, Gibbons et al. 2007). Studies in cardiac cells and monocytes report a mixture of linear and non-monotonic dose response (El-Saghire, Thierens et al. 2013; Monceau, Meziani et al. 2013), and one study with fractionated low dose (repeated doses of <0.00003 Gy each, totaling 0.06-0.16 Gy) reported an inverse relationship between dose and inflammation (Ebrahimian, Beugnies et al. 2018). In contrast, carcinogenesis increases with IR dose (Tsai, Chuang et al. 2005; Nguyen, Oketch-Rabah et al. 2011). This discrepancy in dose response suggests that for IR, inflammation is not likely to be the sole factor driving carcinogenesis.
Inhibition of cytokines, inflammatory signaling pathways, and downstream effectors of inflammation activity prevent transformation, tumorigenesis, and invasion (including EMT and senescence) following IR or stimulation of inflammatory pathways. Targeted inhibition of NF-kB activation in mammary epithelium increases tumor latency and decreases tumor burden and metastasis in the PyVT mouse model of mammary carcinogenesis (Connelly, Barham et al. 2011). Inhibition of COX2, IL6, or addition of antioxidants reduces transformation by IR, IL6-expressing fibroblasts, or TNF-a (Bisht, Bradbury et al. 2003; Yan, Wang et al. 2006; Iliopoulos, Hirsch et al. 2009; Iliopoulos, Jaeger et al. 2010; Iliopoulos, Hirsch et al. 2011), and inhibition of IL6 reduces tumor formation by SRC oncogene, IL6-transformed or stimulated cancer cells, and IL6 expressing fibroblasts (Sasser, Sullivan et al. 2007; Studebaker, Storci et al. 2008; Iliopoulos, Hirsch et al. 2009; Iliopoulos, Jaeger et al. 2010; Iliopoulos, Hirsch et al. 2011). Although inhibiting IL6 could not reduce senescence induced by IR in human fetal lung and neonatal foreskin fibroblasts and measured by senescence-associated b-galactosidase (Perrott, Wiley et al. 2017), TGF-β and SMAD inhibitors reduced expression of senescence marker SDC1 induced by IR (Liakou, Mavrogonatou et al. 2016). Antibodies to TGF-β block EMT and invasion induced by IR, and MAPK, MMP, and ERK inhibitors reduce the EMT and mobility or invasion induced by TGF-β (Kim, Kim et al. 2004; Andarawewa, Erickson et al. 2007). Inhibiting NOTCH prevents the invasion of MCF7 cells treated with IL6 (Sansone, Storci et al. 2007).
Most (around 85%) of the evidence linking inflammation with tumorigenesis and invasion is from mammary gland or mammary fibroblasts or epithelial cells. Evidence for inflammation following IR, however, is from a wide range of tissue including endothelia, heart, lung, and includes two studies in mammary gland documenting elevated TGF-β, IL6, and COX2.

Uncertainties and inconsistencies:
Uncertainty arises from the multifunctional nature of TGF-β, which may be anti- or pro-carcinogenic based on context, and around the contribution of inflammatory macrophages, which can differ based on genetic background. Further research is needed to isolate and identify the critical factors in these responses and their application in mammary gland.
TGF-β can be protective in a developmental context but may increase risk in another context. Increased baseline TGF-β decreases tumor incidence following lower doses of IR (0.1 Gy) in the SPRET outbred mouse, possibly by reducing ductal branching during development and subsequent susceptibility (Zhang, Lo et al. 2015). Conversely, the BALB/c mouse has lower baseline TGF-β during development but is susceptible to mammary tumors after IR, possibly via an elevated TGF-β response to IR. Early (4 hours) after low dose (0.075 Gy) IR these mice have suppressed immune pathways and macrophage response but increased IL6, COX2, and TGF-β pathway activation in mammary gland compared to the tumor-resistant C57BL/6 mouse (Snijders, Marchetti et al. 2012; Bouchard, Bouvette et al. 2013). By 1 week after IR BALB/c mammary glands show TGF-β-dependent inflammation, and by 1 month after IR they show proliferation (Nguyen, Martinez-Ruiz et al. 2011; Snijders, Marchetti et al. 2012). Consistent with this pattern, BALB/c mice that are heterozygous for TGF-β are more resistant to mammary tumorigenesis following IR (Nguyen, Oketch-Rabah et al. 2011). This pattern suggests that TGF-β is associated with inflammation, proliferation, and mammary tumorigenesis in these mice. However, the BALB/c mouse also has a polymorphism in a DNA repair gene associated with IR-induced genomic instability (Yu, Okayasu et al. 2001), making it difficult to distinguish potentially overlapping mechanisms.
Genetically susceptible mouse models offer somewhat conflicting information about the contribution of inflammation to cancer. In the CBA/Ca mouse susceptible to leukemia the macrophage response to IR is pro-inflammatory (M1 type) in contrast to the mammary tumor resistant C57BL/6 mouse, which develops anti-inflammatory M2type pro-phagocytic oxidative macrophages that target apoptotic cells (Lorimore, Coates et al. 2001; Lorimore, Chrystal et al. 2008). In contrast, in the BALB/c mouse susceptible to mammary tumors many inflammatory pathways and macrophages are suppressed early after IR, although there is also evidence of inflammation especially at later points (Nguyen, Martinez-Ruiz et al. 2011; Snijders, Marchetti et al. 2012; Bouchard, Bouvette et al. 2013). It is possible that the two carcinogenic models represent two different mechanisms of susceptibility.
Finally, inflammation and other stromal factors alone are not sufficient to produce breast cancer. Studies in mice that support the importance of stromal context to IR tumorigenesis used epithelial cells with mutations in a DNA damage response gene p53. These transplant studies irradiate a mammary gland fat pad with epithelial cells removed, and transplant non-irradiated pre-malignant mutant (typically p53 mutant) epithelial cells (Barcellos-Hoff and Ravani 2000; Nguyen, Oketch-Rabah et al. 2011). Similar experiments showing NMU-treated stromal promotion of tumorigenesis use untreated primary epithelial cells sub-cultured repeatedly in vitro where some initiation could have taken place (Maffini, Soto et al. 2004), while in a similar experiment DMBA-treated stroma does not cause tumors from transplanted pre-malignant immortal cells (Medina and Kittrell 2005). This dependence on both stromal context and mutations to DNA damage response is consistent with contemporary ideas about the multi-factorial nature of carcinogenesis.

References:
Andarawewa, K. L., S. V. Costes, et al. (2011). "Lack of radiation dose or quality dependence of epithelial-to-mesenchymal transition (EMT) mediated by transforming growth factor beta." International journal of radiation oncology, biology, physics 79(5): 1523-1531.
Andarawewa, K. L., A. C. Erickson, et al. (2007). "Ionizing radiation predisposes nonmalignant human mammary epithelial cells to undergo transforming growth factor beta induced epithelial to mesenchymal transition." Cancer Res 67(18): 8662-8670.
Barcellos-Hoff, M. H. and J. H. Mao (2016). "HZE Radiation Non-Targeted Effects on the Microenvironment That Mediate Mammary Carcinogenesis." Front Oncol 6: 57.
Barcellos-Hoff, M. H. and S. A. Ravani (2000). "Irradiated mammary gland stroma promotes the expression of tumorigenic potential by unirradiated epithelial cells." Cancer Res 60(5): 1254-1260.
Bisht, K. S., C. M. Bradbury, et al. (2003). "Inhibition of cyclooxygenase-2 with NS-398 and the prevention of radiation-induced transformation, micronuclei formation and clonogenic cell death in C3H 10T1/2 cells." Int J Radiat Biol 79(11): 879-888.
Bouchard, G., G. Bouvette, et al. (2013). "Pre-irradiation of mouse mammary gland stimulates cancer cell migration and development of lung metastases." British journal of cancer 109(7): 1829-1838.
Connelly, L., W. Barham, et al. (2011). "Inhibition of NF-kappa B activity in mammary epithelium increases tumor latency and decreases tumor burden." Oncogene 30(12): 1402-1412.
Ebrahimian, T. G., L. Beugnies, et al. (2018). "Chronic Exposure to External Low-Dose Gamma Radiation Induces an Increase in Anti-inflammatory and Anti-oxidative Parameters Resulting in Atherosclerotic Plaque Size Reduction in ApoE(-/-) Mice." Radiation research 189(2): 187-196.
Ehrhart, E. J., P. Segarini, et al. (1997). "Latent transforming growth factor beta1 activation in situ: quantitative and functional evidence after low-dose gamma-irradiation." FASEB journal : official publication of the Federation of American Societies for Experimental Biology 11(12): 991-1002.
El-Saghire, H., H. Thierens, et al. (2013). "Gene set enrichment analysis highlights different gene expression profiles in whole blood samples X-irradiated with low and high doses." Int J Radiat Biol 89(8): 628-638.
Elahi, E., N. Suraweera, et al. (2009). "Five quantitative trait loci control radiation-induced adenoma multiplicity in Mom1R Apc Min/+ mice." PLoS One 4(2): e4388.
Esquivel-Velazquez, M., P. Ostoa-Saloma, et al. (2015). "The role of cytokines in breast cancer development and progression." J Interferon Cytokine Res 35(1): 1-16.
Hanahan, D. and R. A. Weinberg (2011). "Hallmarks of cancer: the next generation." Cell 144(5): 646-674.
Iizuka, D., M. Sasatani, et al. (2017). "Hydrogen Peroxide Enhances TGFbeta-mediated Epithelial-to-Mesenchymal Transition in Human Mammary Epithelial MCF-10A Cells." Anticancer Res 37(3): 987-995.
Iliopoulos, D., H. A. Hirsch, et al. (2009). "An epigenetic switch involving NF-kappaB, Lin28, Let-7 MicroRNA, and IL6 links inflammation to cell transformation." Cell 139(4): 693-706.
Iliopoulos, D., H. A. Hirsch, et al. (2011). "Inducible formation of breast cancer stem cells and their dynamic equilibrium with non-stem cancer cells via IL6 secretion." Proceedings of the National Academy of Sciences of the United States of America 108(4): 1397-1402.
Iliopoulos, D., S. A. Jaeger, et al. (2010). "STAT3 activation of miR-21 and miR-181b-1 via PTEN and CYLD are part of the epigenetic switch linking inflammation to cancer." Mol Cell 39(4): 493-506.
Illa-Bochaca, I., H. Ouyang, et al. (2014). "Densely ionizing radiation acts via the microenvironment to promote aggressive Trp53-null mammary carcinomas." Cancer Res 74(23): 7137-7148.
Kim, E. S., M. S. Kim, et al. (2004). "TGF-beta-induced upregulation of MMP-2 and MMP-9 depends on p38 MAPK, but not ERK signaling in MCF10A human breast epithelial cells." Int J Oncol 25(5): 1375-1382.
Liakou, E., E. Mavrogonatou, et al. (2016). "Ionizing radiation-mediated premature senescence and paracrine interactions with cancer cells enhance the expression of syndecan 1 in human breast stromal fibroblasts: the role of TGF-beta." Aging (Albany NY) 8(8): 1650-1669.
Lorimore, S. A., J. A. Chrystal, et al. (2008). "Chromosomal instability in unirradiated hemaopoietic cells induced by macrophages exposed in vivo to ionizing radiation." Cancer Res 68(19): 8122-8126.
Lorimore, S. A., P. J. Coates, et al. (2001). "Inflammatory-type responses after exposure to ionizing radiation in vivo: a mechanism for radiation-induced bystander effects?" Oncogene 20(48): 7085-7095.
Maffini, M. V., A. M. Soto, et al. (2004). "The stroma as a crucial target in rat mammary gland carcinogenesis." J Cell Sci 117(Pt 8): 1495-1502.
Martens, M. C., C. Seebode, et al. (2018). "Photocarcinogenesis and Skin Cancer Prevention Strategies: An Update." Anticancer Res 38(2): 1153-1158.
Medina, D. and F. Kittrell (2005). "Stroma is not a major target in DMBA-mediated tumorigenesis of mouse mammary preneoplasia." J Cell Sci 118(Pt 1): 123-127.
Meeren, A. V., J. M. Bertho, et al. (1997). "Ionizing radiation enhances IL-6 and IL-8 production by human endothelial cells." Mediators Inflamm 6(3): 185-193.
Monceau, V., L. Meziani, et al. (2013). "Enhanced sensitivity to low dose irradiation of ApoE-/- mice mediated by early pro-inflammatory profile and delayed activation of the TGFbeta1 cascade involved in fibrogenesis." PLoS One 8(2): e57052.
Natarajan, M., C. F. Gibbons, et al. (2007). "Oxidative stress signalling: a potential mediator of tumour necrosis factor alpha-induced genomic instability in primary vascular endothelial cells." Br J Radiol 80 Spec No 1: S13-22.
Nguyen, D. H., E. Fredlund, et al. (2013). "Murine microenvironment metaprofiles associate with human cancer etiology and intrinsic subtypes." Clin Cancer Res 19(6): 1353-1362.
Nguyen, D. H., H. Martinez-Ruiz, et al. (2011). "Consequences of epithelial or stromal TGFbeta1 depletion in the mammary gland." J Mammary Gland Biol Neoplasia 16(2): 147-155.
Nguyen, D. H., H. A. Oketch-Rabah, et al. (2011). "Radiation acts on the microenvironment to affect breast carcinogenesis by distinct mechanisms that decrease cancer latency and affect tumor type." Cancer Cell 19(5): 640-651.
Park, C. C., R. L. Henshall-Powell, et al. (2003). "Ionizing radiation induces heritable disruption of epithelial cell interactions." Proc Natl Acad Sci U S A 100(19): 10728-10733.
Perrott, K. M., C. D. Wiley, et al. (2017). "Apigenin suppresses the senescence-associated secretory phenotype and paracrine effects on breast cancer cells." Geroscience 39(2): 161-173.
Sansone, P., G. Storci, et al. (2007). "IL-6 triggers malignant features in mammospheres from human ductal breast carcinoma and normal mammary gland." J Clin Invest 117(12): 3988-4002.
Sasser, A. K., N. J. Sullivan, et al. (2007). "Interleukin-6 is a potent growth factor for ER-alpha-positive human breast cancer." FASEB journal : official publication of the Federation of American Societies for Experimental Biology 21(13): 3763-3770.
Snijders, A. M., F. Marchetti, et al. (2012). "Genetic differences in transcript responses to low-dose ionizing radiation identify tissue functions associated with breast cancer susceptibility." PLoS One 7(10): e45394.
Sridharan, D. M., A. Asaithamby, et al. (2015). "Understanding cancer development processes after HZE-particle exposure: roles of ROS, DNA damage repair and inflammation." Radiat Res 183(1): 1-26.
Studebaker, A. W., G. Storci, et al. (2008). "Fibroblasts isolated from common sites of breast cancer metastasis enhance cancer cell growth rates and invasiveness in an interleukin-6-dependent manner." Cancer Res 68(21): 9087-9095.
Tsai, K. K., E. Y. Chuang, et al. (2005). "Cellular mechanisms for low-dose ionizing radiation-induced perturbation of the breast tissue microenvironment." Cancer Res 65(15): 6734-6744.
Valejo Coelho, M. M., T. R. Matos, et al. (2016). "The dark side of the light: mechanisms of photocarcinogenesis." Clin Dermatol 34(5): 563-570.
Yan, B., H. Wang, et al. (2006). "Tumor necrosis factor-alpha is a potent endogenous mutagen that promotes cellular transformation." Cancer Res 66(24): 11565-11570.
Yu, Y., R. Okayasu, et al. (2001). "Elevated breast cancer risk in irradiated BALB/c mice associates with unique functional polymorphism of the Prkdc (DNA-dependent protein kinase catalytic subunit) gene." Cancer Res 61(5): 1820-1824.
Zhang, P., A. Lo, et al. (2015). "Identification of genetic loci that control mammary tumor susceptibility through the host microenvironment." Sci Rep 5: 8919.